# Heterotrimeric G protein complex (GNAI1, GNB4, GNG11)

Organism: Homo sapiens
Source: CORUM
Cell line: Sf9 cells
Purification: coimmunoprecipitation
Reference: PMID 25733868

Subunits (3):
- GNAI1 (G protein subunit alpha i1): Guanine nucleotide-binding protein G(i) subunit alpha-1
- GNB4 (G protein subunit beta 4): Guanine nucleotide-binding protein subunit beta-4
- GNG11 (G protein subunit gamma 11): Guanine nucleotide-binding protein G(I)/G(S)/G(O) subunit gamma-11

Synonyms: GNAI1-GNB4-GNG11 complex; G protein alpha-beta-gamma trimer; G-protein alphai1-beta4-gamma11 complex
Functions: heterotrimeric G-protein complex; signal transduction; regulation of G protein-coupled receptor signaling pathway
